Organism: Bos taurus
Type: enzyme
General function: Energy production and conversion

Associated metabolites
Iron; Heme

Protein: Cytochrome b (gene cytb, UniProt B8XJX1, BMDBP01452)